derazantinib
Type: synthetic organic

Targets:
- fibroblast growth factor receptor 1 [FGFR1] (inhibitor, inhibition, non-selective; pIC50 8.4; human; PMID 27627808)
- fibroblast growth factor receptor 2 [FGFR2] (inhibitor, inhibition, non-selective; pIC50 8.7; human; PMID 27627808)
- fibroblast growth factor receptor 3 [FGFR3] (inhibitor, inhibition, non-selective; pIC50 8.4; human; PMID 27627808)